MTL1 (SGD:S000003255)
Organism: Saccharomyces cerevisiae S288C
Type: Gene Ontology causal activity model

Annotated activities:
- MTL1 acts in fungal-type cell wall organization [PMID 10330137]
- MTL1 acts in cellular response to oxidative stress [PMID 20388713]
- MTL1 acts in cellular response to glucose starvation [PMID 20388713]
- MTL1 has no recorded molecular function [GO_REF:0000015]
Other statements:
- MTL1 (located in plasma membrane) [PMID 27337501]